Signaling by Melatonin
Organism: Homo sapiens
Source: CellPhoneDB v5

Ligand -> receptor pairs (+ joins subunits):
- Melatonin (made or released through ASMT) -> MTNR1A (ligand-receptor)
- Melatonin (made or released through ASMT) -> MTNR1B (ligand-receptor)

Ligand-side genes: ASMT (Acetylserotonin O-methyltransferase)
Receptor genes: MTNR1A (Melatonin receptor type 1A); MTNR1B (Melatonin receptor type 1B)